Reaction: NADH (MNXM10) + H(+) (MNXM1) + 2-methoxy-6-all-trans-decaprenyl-1,4-benzoquinone (MNXM9805) = NAD(+) (MNXM8) + 2-methoxy-6-(all-trans-decaprenyl)benzene-1,4-diol (MNXM9809)
Mass and charge balanced.
Compounds:
- NADH (MNXM10; chebi:57945), C21H27N7O14P2, charge -2, SMILES NC(=O)C1=CN([C@@H]2O[C@H](COP(=O)([O-])OP(=O)([O-])OC[C@H]3O[C@@H](N4C=NC5=C4N=CN=C5N)[C@H](O)[C@@H]3O)[C@@H](O)[C@H]2O)C=CC1
- H(+) (MNXM1; mnx:PROTON), H, charge 1, SMILES [H+]
- 2-methoxy-6-all-trans-decaprenyl-1,4-benzoquinone (MNXM9805; chebi:50773), C57H86O3, charge 0, SMILES COC1=CC(=O)C=C(C/C=C(\C)CC/C=C(\C)CC/C=C(\C)CC/C=C(\C)CC/C=C(\C)CC/C=C(\C)CC/C=C(\C)CC/C=C(\C)CC/C=C(\C)CCC=C(C)C)C1=O
- NAD(+) (MNXM8; chebi:57540), C21H26N7O14P2, charge -1, SMILES NC(=O)C1=CC=C[N+]([C@@H]2O[C@H](COP(=O)([O-])OP(=O)([O-])OC[C@H]3O[C@@H](N4C=NC5=C4N=CN=C5N)[C@H](O)[C@@H]3O)[C@@H](O)[C@H]2O)=C1
- 2-methoxy-6-(all-trans-decaprenyl)benzene-1,4-diol (MNXM9809; chebi:64180), C57H88O3, charge 0, SMILES COC1=C(O)C(C/C=C(\C)CC/C=C(\C)CC/C=C(\C)CC/C=C(\C)CC/C=C(\C)CC/C=C(\C)CC/C=C(\C)CC/C=C(\C)CC/C=C(\C)CCC=C(C)C)=CC(O)=C1

The same reaction in each source database:
- ModelSEED: NADH + H+ + 2-decaprenyl-6-methoxy-1,4-benzoquinone = NAD + 2-methoxy-6-all trans-decaprenyl-2-methoxy-1,4-benzoquinol

Names: quinone reductase; DT-diaphorase; NAD(P)H dehydrogenase; NAD(P)H dehydrogenase (quinone); NAD(P)H menadione reductase; NAD(P)H-quinone dehydrogenase; NAD(P)H-quinone oxidoreductase; NAD(P)H2 dehydrogenase (quinone); NAD(P)H: (quinone-acceptor)oxidoreductase; NAD(P)H: menadione oxidoreductase; NAD(P)H:(quinone-acceptor) oxidoreductase; NAD(P)H:quinone oxidoreductase; NADH-menadione reductase; NQO1; NQOR-RXN.c.metaexp.CPD-11659_CPD-9869_NAD_NADH; QR1; dehydrogenase, reduced nicotinamide adenine dinucleotide (phosphate, quinone); diaphorase; flavoprotein NAD(P)H-quinone reductase; menadione oxidoreductase; menadione reductase; naphthoquinone reductase; p-benzoquinone reductase; phylloquinone reductase; reduced NAD(P)H dehydrogenase; reduced nicotinamide-adenine dinucleotide (phosphate) dehydrogenase; viologen accepting pyridine nucleotide oxidoreductase; vitamin K reductase; vitamin-K reductase; NQOR-RXN.d.metaexp.CPD-11659_CPD-9869_NAD_NADH
EC numbers: 1.6.5.2 (NAD(P)H dehydrogenase (quinone))
Source identifiers: ModelSEED rxn36789, ModelSEED rxn36863
MetaNetX MNXR182029
